Hoxa5 increases mitochondrial apoptosis by inhibiting Akt/mTORC1/S6K1 pathway in mice white adipocytes
Hoxa5 increases mitochondrial apoptosis by inhibiting Akt/mTORC1/S6K1 pathway in mice white adipocytes. Fei Feng, et al. Oncotarget. 2017 Nov 10;8(56):95332-95345. PMC5707025, F8

Our data indicated Hoxa5 increased white adipocyte apoptosis by inhibiting Akt/mTORC1 signaling pathway and Hoxa5 promoted transcription of Bax to promote mitochondrial apoptosis in white adipocytes of mice.

Candidate Homo sapiens genes, from OCR of the figure and alias matching: PIK3CA, PIK3R3, PIK3R4, HOXA5, PIK3CB, PIK3CG, BAX, PIK3R5, AKT1, PIK3CD, MTOR, RPTOR, PIK3R6, AKT3, AKT2
